EC 4.4.1.5: lactoylglutathione lyase (BRENDA) (part 4 of 9)
Reaction: (R)-S-lactoylglutathione = glutathione + 2-oxopropanal

Protein in Mus musculus: studied in [vander Jagt 1989, Oray 1982, Oray 1977, Kester 1975, Oray 1980, Deswal 1998, Shih 1997, Mannervik 2008, Queisser 2010, Wang 2010, Nakadate 2009b, Tatone 2010, Hambsch 2010, Williams 2009, Frank 2009, Wortmann 2014]; Balb/c mice, C57BL6/J female mice [Staniszewska 2006]; Glo1 (Q9CPU0) [Nakadate 2009a, Kawatani 2008]; male Balb/cA, 3-4 week old [Lin 2008]
Reaction and mechanism in Mus musculus: (R)-S-lactoylglutathione = glutathione + 2-oxopropanal (mechanism) [vander Jagt 1989]; (R)-S-lactoylglutathione = glutathione + 2-oxopropanal (there is a single site for the binding of the hemimercaptal of methylglyoxal and glutathione, for the binding of glutathione, and for the binding of S-substituted derivatives of glutathione. One-substrate reaction mechanism with hemimercaptal being the substrate, but does not rule out the possibility of the alternate branches) [Kester 1975]
Natural substrates and products in Mus musculus: methylglyoxal + glutathione <=> (R)-S-lactoylglutathione (first step in the glyoxalase system) [Mannervik 2008]; glyoxalase system containing glyoxalase I and II catalyzes the conversion of 2-oxoaldehydes into their corresponding 2-hydroxyacids [Mannervik 2008]; major cellular function of glycolase I is the inactivation of methylglyoxal, a toxic by-product of the triose phosphate isomerase reaction of glycolysis [Mannervik 2008]; reaction involves abstraction of a proton from carbon 1 and reinsertion of the proton at carbon 2. Proton transfer takes place with limited proton exchange with the surrounding medium, and a hydride transfer is involved. In the absence of substrate or product, the metal is coordinated with 2 water molecules in addition to the side chains of Gln33 and Glu99 in the same subunit and His126 and Glu172 from the neighbouring subunit. During the catalytic process the water molecule are displaced by the incoming substrate. Glu172 serves as the acid-base in the catalytic mechanism. [Mannervik 2008]; GLO1 is required for osteoclastogenesis [Kawatani 2008]; methylglyoxal + glutathione -> (R)-S-lactoylglutathione [Williams 2009]; glutathione + methylglyoxal -> (R)-S-lactoylglutathione [Wortmann 2014]
Substrates and products in Mus musculus: glutathione + methylglyoxal -> S-lactoylglutathione [vander Jagt 1989, Oray 1982, Kester 1975, Shih 1997]; activity with glutathione analogs [vander Jagt 1989]; glutathione + methylglyoxal -> S-D-lactoylglutathione [Staniszewska 2006]; methylglyoxal + glutathione -> S-((R)-lactoyl)glutathione (product: product measured by monitoring the increase of absorbance at 240 nm by formation of S-D-lactoylglutathione, pH 6.6, 37°C) [Lin 2008]; methylglyoxal + glutathione -> S-((R)-lactoyl)glutathione (the hemiacetal of methylglyoxal + glutathione is used as substrate, pH 7.0, 30°C; product: the formation is measured by monitoring the increase of absorbance at 240 nm) [Kawatani 2008]; methylglyoxal + glutathione -> (R)-S-lactoylglutathione [Wang 2010, Tatone 2010, Hambsch 2010, Frank 2009]
Cofactors in Mus musculus: glutathione [Mannervik 2008, Wang 2010, Tatone 2010, Hambsch 2010, Williams 2009, Frank 2009]
Metals and ions in Mus musculus: Zn2+ (metalloenzyme with one Zn2+ per subunit) [vander Jagt 1989]; Zn2+ [Deswal 1998]; a wide range of bivalent metal ions can substitute for zinc in glyoxalase I from mammalian sources, and several of them afford enzyme activities of similar magnitude to the zinc-containing glyoxalase I [Mannervik 2008]; Zn2+ (essential role in catalytic mechanism) [Mannervik 2008]
Activators (+) in Mus musculus: D-glucose (25 mM upregulates glyoxalase I activity and mRNA in LE cells when compared with either cells cultured with 5 mM glucose as control or with 20 mM L-glucose + 5 mM D-glucose) [Staniszewska 2006]; glyoxalase I is highly overexpressed in highly invasive tumors in comparison to tumors with low malignant potential [Mannervik 2008]; ascorbic acid (enhances slightly glyoxalase I activity, dose-dependently 0-2 g/l, pH 6.6, 37°C) [Lin 2008]; S-ethyl cysteine (enhances significantly glyoxalase I activity, dose-dependently 0-2 g/l, pH 6.6, 37°C) [Lin 2008]; S-propyl-cysteine (enhances significantly glyoxalase I activity, dose-dependently 0-2 g/l, pH 6.6, 37°C) [Lin 2008]
Inhibitors (-) in Mus musculus: S-(omega-aminodecyl)glutathione [Kester 1975]; 2-aminopyridine [Oray 1980]; adenine [Oray 1980]; adenosine [Oray 1980]; ADP [Oray 1980]; AMP [Oray 1980]; aniline [Oray 1980]; ATP [Oray 1980]; benzimidazole [Oray 1980]; Caffeine [Oray 1980]; CDP [Oray 1980]; CMP [Oray 1980]; CTP [Oray 1980]; cytidine [Oray 1980]; GDP [Oray 1980]; GMP [Oray 1980]; GTP [Oray 1980]; guanine [Oray 1980]; guanosine [Oray 1980]; pyridoxal [Oray 1980]; pyridoxamine [Oray 1980]; Theobromine [Oray 1980]; theophylline [Oray 1980]; thymine [Oray 1980]; tryptophan [Oray 1980]; UMP [Oray 1980]; Uracil [Oray 1980]; uridine [Oray 1980]; UTP [Oray 1980]; xanthine [Oray 1980]; S-(4-bromophenyl)glutathione (glyoxalase I) [Mannervik 2008]; gerfelin (inhibitor of osteoclast differentiation, osteoclastogenesis, inhibition kinetics, competitive inhibition, pH 7.0, 30°C) [Kawatani 2008]; methyl gerfelin (inhibitor of osteoclast differentiation, osteoclastogenesis, inhibition kinetics from 0.5 to 2 microM, competitive inhibition, pH 7.0, 30°C) [Kawatani 2008]; S-p-bromobenzylglutathione cyclopentyl diester (GLO1 inhibitor, inhibiting osteoclastogenesis, inhibition kinetics from 0.03 to 3 microM, dose-dependently inhibited, strongest inhibition at 3 microM, pH 7.0, 30°C) [Kawatani 2008]
Ki in Mus musculus: 0.00015 mM for gerfelin (inhibitor of osteoclast differentiation, osteoclastogenesis, inhibition kinetics, competitive inhibition, pH 7.0, 30°C) [Kawatani 2008]; 0.00023 mM for methyl gerfelin (inhibitor of osteoclast differentiation, osteoclastogenesis, inhibition kinetics from 0.5 to 2 microM, competitive inhibition, pH 7.0, 30°C) [Kawatani 2008]
KM in Mus musculus: reaction will be diffusion-limited under subsaturating conditions [Shih 1997]
Specific activity in Mus musculus: 565 µmol/min/mg [vander Jagt 1989]; 943.6 µmol/min/mg [Oray 1982]; 944 µmol/min/mg [Oray 1977]; 2200 µmol/min/mg [Kester 1975]; 0.172-180 µmol/min/mg (without addition of S-ethyl cysteine, s-propyl-cysteine, or ascorbic acid, pH 6.6, 37°C) [Lin 2008]; 0.184 µmol/min/mg (slightly increased activity compared to enzyme assay without ascorbic acid, pH 6.6, 37°C) [Lin 2008]; 0.19 µmol/min/mg (slightly increased activity compared to enzyme assay without ascorbic acid, pH 6.6, 37°C) [Lin 2008]; 0.218 µmol/min/mg (in the presence of 1 g/l S-ethyl cysteine, 1.2fold higher activity than without S-ethyl cysteine, pH 6.6, 37°C) [Lin 2008]; 0.221 µmol/min/mg (in the presence of 1 g/l S-propyl-cysteine, 1.3fold higher activity than without S-ethyl cysteine, pH 6.6, 37°C) [Lin 2008]; 0.247 µmol/min/mg (in the presence of 2 g/l S-ethyl cysteine, 1.4fold higher activity than without S-ethyl cysteine, pH 6.6, 37°C) [Lin 2008]; 0.258 µmol/min/mg (in the presence of 2 g/l S-propyl-cysteine, 1.5fold higher activity than without S-ethyl cysteine, pH 6.6, 37°C) [Lin 2008]
Function in Mus musculus: malfunction (nondiabetic GLO1-knockdown mice demonstrate increased 20S methylglyoxal modification resulting in impaired proteasomal activity) [Queisser 2010]; malfunction (increased methylglyoxal levels, resulting from decreased enzyme activity, induce apoptosis in fully differentiated podocytes, as well as in endothelial cells and macrophages in hypoxic regions of atherosclerotic arteries) [Wortmann 2014]; metabolism (the glyoxalase system is composed of glyoxalase I, glyoxalase II, and glutathione as cofactor) [Wortmann 2014]; physiological function (the enzyme is part of the glyoxylate system, whose function is to detoxify reactive metabolites, which mainly accumulate during hyperglycaemic metabolism, major substrate is methylglyoxal. The mean glyoxalase I activity of atherosclerotic tissue from aortic and coronary artery samples is significantly reduced compared with healthy tissue derived from the same vessel, indicating a role for glyoxalase I in atherogenesis, the enzyme plays a role in inflammatory response, hypertension, and diabetic microvascular complications, overview) [Wortmann 2014]
Expression in Mus musculus: GLI expression is not affected by ursolic acid [Wang 2010]; up-regulated (oleanolic acid treatments at 0.1 or 0.2% (v/v) dose-dependently enhances renal glyoxalase I activity and up-regulates renal glyoxalase I mRNA expression) [Wang 2010]; down-regulated (aged ovaries show a 2.9fold decreased protein level and a 1.4fold decreased RNA level of GLO1) [Tatone 2010]; up-regulated (methylglyoxal-mediated anxiolysis involves elevated expression of glyoxalase 1 in the brain, methylglyoxal treatment increases expression of GLO1 only in CD1 mice that do not have extra copies of GLO1. GLO1 expression is ubiquitously elevated in low-anxiety-related behavior-phenotype brain. Methylglyoxal injections into the lateral ventricle of hyper-anxious-related behavior-phenotype mice enhance GLO1 expression) [Hambsch 2010]; up-regulated (high Glo1 expression is strongly associated with high anxiety-like behavior in mice) [Williams 2009]; up-regulated (quantification of protein abundance in cerebellar tissue reveals, after normalization, a significant 3.9fold increase of GLO1 in 14N labeled LABs compared to 15N labeled high anxious behavior-mice) [Frank 2009]
Localisation in Mus musculus: cytosol [Staniszewska 2006, Wortmann 2014]
Source tissue in Mus musculus: erythrocyte [vander Jagt 1989, Shih 1997]; liver [vander Jagt 1989, Oray 1982, Kester 1975, Oray 1980, Deswal 1998]; lens (glyoxalase I activity and mRNA levels are elevated in diabetic lenses) [Staniszewska 2006]; LE cell, lens epithelial cells, activity of the enzyme in hyperglycemic conditions is nearly 20% higher than in control conditions [Staniszewska 2006]; brain (in situ hybridization experiments, developing mouse brain) [Nakadate 2009a]; cerebellar Purkinje cell (in situ hybridization experiments, Purkinje cells in the cerebellum express GLO1 mRNA strongly and specifically) [Nakadate 2009a]; cerebellum (in situ hybridization experiments, highest expression at postnatal day 14) [Nakadate 2009a]; choroid plexus (in situ hybridization experiments, highest expression at postnatal day 14) [Nakadate 2009a]; ependymal cell (in situ hybridization experiments, lining the third ventricle and choroid plexus) [Nakadate 2009a]; hippocampus (in situ hybridization experiments, highest expression at postnatal day 14) [Nakadate 2009a]; thalamus (in situ hybridization experiments, highest expression at postnatal day 14) [Nakadate 2009a]; ventricular zone (in situ hybridization experiments, GLO1 is dominantly expressed in the embryonic ventricular zone at day 16, reducing the celluar level of methylglyoxal and suppressing the formation of argpyrimidine in the neural stem and progenitor cells) [Nakadate 2009a]; kidney (male Balb/cA mice, 3-4 week old) [Lin 2008]; osteoclast progenitor cell [Kawatani 2008]; kidney [Wang 2010]; myeloma cell [Nakadate 2009b]; ovary [Tatone 2010]; brain [Hambsch 2010, Williams 2009]; aorta (aortic sinus derived from apolipoprotein-E-knockout mouse on a high-fat diet for 6 months, enzyme expression is restricted to a subset of cells) [Wortmann 2014]; cardiomyocyte (high expression level) [Wortmann 2014]; endothelial cell [Wortmann 2014]; heart [Wortmann 2014]; macrophage [Wortmann 2014]; podocyte [Wortmann 2014]; pulmonary artery [Wortmann 2014]
Subunits in Mus musculus: dimer (2 * 21500) [Oray 1982, Oray 1977]; dimer [Deswal 1998]; homodimer (mammalian glyoxalase I is composed of two equal subunits which both harbor an acitve site) [Mannervik 2008]; homodimer (2 * 20810, calculated from sequence, MALDI-TOF mass spectrometry, SDS-PAGE) [Kawatani 2008]
Molecular weight in Mus musculus: 21500 Da (2 * 21500) [Oray 1982, Oray 1977]; 43000 Da [Oray 1982]; 43000 Da (equilibrium sedimentation) [Oray 1977]; 43000 Da (gel filtration) [Kester 1975]; 20810 Da (2 * 20810, calculated from sequence, MALDI-TOF mass spectrometry, SDS-PAGE) [Kawatani 2008]; 41620 Da (calculated from sequence, MALDI-TOF mass spectrometry) [Kawatani 2008]
pH optimum in Mus musculus: 7 [Staniszewska 2006]; 6.6 (assay at) [Lin 2008]
Temperature optimum in Mus musculus: 37 °C (assay at) [Lin 2008]
Storage in Mus musculus: -30°C, in presence of glutathione, stable for 6 months [Oray 1982]; -30°C, stable for at least 2 months [Oray 1977]
Crystal structure in Mus musculus: complex with methyl-gerfelin, structural resolution at 1.7 A. The model contains one protein homodimer, two zinc ions, and two methyl-gerfelin molecules in an asymmetric unit. The two active sites of the homodimer are located at the dimer interface and are characterized by a zinc-ion-binding site, a glutathione-binding site, and a hydrophobic pocket. In the active site, the zinc ion is on octahedral coordination and is bound by Gln34, Glu100, His127, Glu173 and two hydroxyl groups of methyl-gerfelin directly [Kawatani 2008]
Purification in Mus musculus: by affinity chromatography [Mannervik 2008]
Application in Mus musculus: medicine (upregulation of glyoxalase I in diabetes, this upregulation is inadequate to normalize methylglyoxal levels, which can lead to methylglyoxal retention and chemical modification of proteins) [Staniszewska 2006]; drug development (cancer therapy, inhibitors of the glyoxalase system would be expected to suppress the growth of cancer cells and could find clinical use as anticancer drug) [Mannervik 2008]
Names used in Mus musculus: glyoxalase I [Staniszewska 2006, Nakadate 2009a, Mannervik 2008, Lin 2008, Queisser 2010, Wang 2010, Nakadate 2009b, Tatone 2010, Hambsch 2010, Williams 2009, Wortmann 2014]; Glo1 [Nakadate 2009a, Queisser 2010, Nakadate 2009b, Tatone 2010, Hambsch 2010, Williams 2009, Frank 2009, Wortmann 2014]; GLI (ambiguous) [Wang 2010]; glyoxalase-1 [Frank 2009]

Protein in Rattus norvegicus: studied in [vander Jagt 1989, Mannervik 1981, Marmstal 1979a, Marmstal 1979b, Han 1976, Han 1977, Nakamura 1976, Kurasawa 1976, Kumagai 2009, Kumagai 2008]; (SPF/VAF)-strain albino rats [Kitamura 2008]; male albino rats [Devi 2009]
Reaction and mechanism in Rattus norvegicus: (R)-S-lactoylglutathione = glutathione + 2-oxopropanal (mechanism) [vander Jagt 1989]; (R)-S-lactoylglutathione = glutathione + 2-oxopropanal (intramolecular hydride migration is the rate-determining step) [Han 1976]; (R)-S-lactoylglutathione = glutathione + 2-oxopropanal (investigation of the biological role of GLO I in renal hypoxic diseases by using the rat ischemia/reperfusion (I/R) injury model. I/R induces the reduction of renal GLO I activity associated with morphological changes and renal dysfunction) [Kumagai 2008]
Natural substrates and products in Rattus norvegicus: together with the second enzyme of the glyoxalase system, EC3.1.2.6, EC4.4.1.5 may detoxify the electrophilic 2-oxoaldehydes which can be formed in the cell from endogenous precursors [Mannervik 1981]; glyoxalase I catalyzes the isomerization reaction of thiohemiacetal, which is formed nonenzymatically from methylglyoxal and glutathione [Kitamura 2008]; study of the pathophysiological role of glyaylase I as an methylglyxal detoxifier in rat ischemia-reperfusion (I/R) injury [Kumagai 2009]; the glyoxalase system detoxifies methylglyoxal and is composed of two enzymes: glyoxylase I (GLO I), which metabolizes methylglyoxal to S-D-lactoylglutathione, and glyoxalase II (GLO II, EC 3.1.2.6) which converts S-D-lactoylglutathione to D-lactate [Kumagai 2008]
Substrates and products in Rattus norvegicus: glutathione + methylglyoxal -> S-lactoylglutathione [vander Jagt 1989, Mannervik 1981, Marmstal 1979a, Han 1976]; glutathione + p-chlorophenylglyoxal -> S-(4-chloro)mandeloylglutathione [vander Jagt 1989, Han 1976]; activity with glutathione analogs [vander Jagt 1989]; glutathione + phenylglyoxal -> S-mandeloylglutathione [Mannervik 1981, Marmstal 1979a, Han 1976]; glutathione + 2,4-dimethylphenylglyoxal -> S-(2,4-dimethyl)mandeloylglutathione [Han 1976]; glutathione + 4-bromophenylglyoxal -> S-(4-bromo)mandeloylglutathione [Han 1976]; glutathione + 4-methylphenylglyoxal -> S-(4-methyl)mandeloylglutathione [Han 1976]; glutathione + bromophenylglyoxal -> ? [Han 1976]; glutathione + kethoxal -> ? [Han 1976]; glutathione + m-methoxyphenylglyoxal -> S-(3-methoxy)mandeloylglutathione [Han 1976]; glutathione + methylphenylglyoxal -> ? [Han 1976]; glutathione + p-hydroxyphenylglyoxal -> S-(4-hydroxy)mandeloylglutathione [Han 1976]; glutathione + p-methoxyphenylglyoxal -> S-(4-methoxy)mandeloylglutathione [Han 1976]; glutathione + p-phenylphenylglyoxal -> ? [Han 1976]; glutathione + methylglyoxal -> S-lactoylglutathione (the hemimercaptal adduct produced nonenzymatically from methylglyoxal and glutathione is the substrate) [Kurasawa 1976]; glutathione + methylglyoxal -> S-lactoylglutathione (the substrat is the hemithioacetal of methylglyoxal and glutathione) [Kurasawa 1976]; glutathione + methylglyoxal -> S-((R)-lactoyl)glutathione (methylglyoxal is a highly reactive carbonyl compound generated by carbohydrate oxidation and glycolysis, is a major precursor of protein glycation and induces cytotoxicitay leading to apoptosis) [Kumagai 2009]; knockdown of glyoxalase I by SiRNA transfecetion in rat tubulart cells exacerbates cell-death by hyposia-reoxygenation compared to control cells. Glyoxalase I exerts renoprotective effects in renal ischemia-reperfusion (I/R) injury via the reduction in methylglyoxal accumulation in tubluar cells [Kumagai 2009]; glutathione + methylglyoxal -> S-((R)-lactoyl)glutathione (methylglyoxal is a reactive dicarbonyl compound mainly produced by metabolic pathways such as glycolysis, binds to proteins or nucelic acids and forms advanced glycation end products) [Kumagai 2008]; methylglyoxal + glutathione -> S-((R)-lactoyl)glutathione (liver homogenate, the effects of taurine, ethanol, and iron alone or in combination are analyzed, pH 7.0, 37°C) [Devi 2009]
Cofactors in Rattus norvegicus: glutathione [Kitamura 2008]
Metals and ions in Rattus norvegicus: Zn2+ (zinc metalloenzymes) [vander Jagt 1989, Marmstal 1979b]; Zn2+ (metalloenzyme with one Zn2+ per subunit) [vander Jagt 1989]; Ca2+ (activates apoenzyme) [Marmstal 1979b]; Mg2+ (activates apoenzyme) [Marmstal 1979b]; Mn2+ (activates apoenzyme) [Marmstal 1979b]; Ni2+ (activates apoenzyme) [Marmstal 1979b]; Zn2+ (apoenzyme is catalytically inactive, but is partially restored by Zn2+) [Marmstal 1979b]; Co2+ (activates) [Han 1977]; Mg2+ (activates) [Han 1977]; Mn2+ (activates) [Han 1977]; Ni2+ (activates) [Han 1977]
Activators (+) in Rattus norvegicus: no change in glyoxalase I activity in taurine-treated rats, 2% (w/v) [Devi 2009]
Inhibitors (-) in Rattus norvegicus: GSH (non-linear inhibition) [Marmstal 1979a]; amino-group reagents [Marmstal 1979b]; GSH (competitive; non-linear inhibition) [Marmstal 1979b]; MS-3 inhibitor produced by a mushroom Stereum hirsutum [Nakamura 1976]; MS-3 (inhibitor produced by a mushroom Stereum hirsutum; mechanism of inhibition) [Kurasawa 1976]; no change in glyoxalase I activity in taurine-treated rats [Devi 2009]
KM in Rattus norvegicus: 0.06 mM for Phenylglyoxal [Mannervik 1981, Marmstal 1979a]; 0.14 mM for methylglyoxal [Mannervik 1981, Marmstal 1979a]; 0.04 mM for Phenylglyoxal [Marmstal 1979a]; 0.01 mM for p-methoxyphenylglyoxal (liver or erythrocyte enzyme) [Han 1976]; 0.02 mM for p-chlorophenylglyoxal (liver or erythrocyte enzyme) [Han 1976]; 0.02 mM for p-phenylphenylglyoxal (liver or erythrocyte enzyme) [Han 1976]; 0.02 mM for 4-bromophenylglyoxal (liver or erythrocyte enzyme) [Han 1976]; 0.02 mM for 4-methylphenylglyoxal (liver or erythrocyte enzyme) [Han 1976]; 0.03 mM for p-hydroxyphenylglyoxal (liver or erythrocyte enzyme) [Han 1976]; 0.03 mM for m-methoxyphenylglyoxal (liver or erythrocyte enzyme) [Han 1976]; 0.04 mM for Phenylglyoxal (liver or erythrocyte enzyme) [Han 1976]; 0.07 mM for 2,4-dimethylphenylglyoxal (liver or erythrocyte enzyme) [Han 1976]; 0.09 mM for methylglyoxal (liver or erythrocyte enzyme) [Han 1976]; 0.2 mM for kethoxal [Han 1976]
kcat in Rattus norvegicus: 1100 s-1 for Phenylglyoxal [Mannervik 1981, Marmstal 1979a]; 1180 s-1 for methylglyoxal [Mannervik 1981, Marmstal 1979a]
Specific activity in Rattus norvegicus: 950 µmol/min/mg (liver) [vander Jagt 1989]; 2110 µmol/min/mg (erythrocytes) [vander Jagt 1989]; 1720 µmol/min/mg [Mannervik 1981]; 191 µmol/min/mg (kidney enzyme) [Han 1976]; 814 µmol/min/mg (brain enzyme) [Han 1976]; 983 µmol/min/mg (liver enzyme) [Han 1976]; 2410 µmol/min/mg [Han 1976]; 2415 µmol/min/mg (erythrocyte enzyme) [Han 1976]; 18.7 µmol/min/mg [Kurasawa 1976]; determined spectrophotometrically at 240 nm, glyoxalase I activities for 2-methyl-4-dimethylaminoazobenzene-fed rats (10 weeks fed) are 1.7times higher than that of control animals [Kitamura 2008]; determined spectrophotometrically at 240 nm, glyoxalase I activities for 3'-methyl-4-dimethylaminoazobenzene-fed rats (10 weeks fed) are 1.6times higher than that of control animals [Kitamura 2008]; determined spectrophotometrically at 240 nm, glyoxalase I activities for 4'-methyl-4-dimethylaminoazobenzene-fed rats (10 weeks fed) are 1.5times higher than that of control animals [Kitamura 2008]; ischemia/reperfusion induces the reduction of GLO I activity in the kidney, which is asssociated with morphological damage and renal dysfunction [Kumagai 2008]; 8.69 µmol/min/mg (addition of 6 g/kg ethanol and iron, 57% activity of control without ethanol and iron) [Devi 2009]; 10.36 µmol/min/mg (addition of 6 g/kg ethanol, 68% activity of control without ethanol) [Devi 2009]; 12.01 µmol/min/mg (addition of 6 g/kg ethanol, iron, and 2% (w/v) taurine, 68% activity of control without ethanol, iron, and taurine) [Devi 2009]; 13.34 µmol/min/mg (addition of 6 g/kg ethanol and 2% (w/v) taurine, 79% activity of control without ethanol and taurine) [Devi 2009]; 15.24 µmol/min/mg (without addition of ethanol, iron, or taurine) [Devi 2009]; 15.62 µmol/min/mg (addition of 2% (w/v) taurine, 102% activity of control without ethanol, iron, or taurine) [Devi 2009]
Source tissue in Rattus norvegicus: brain [vander Jagt 1989, Han 1976]; erythrocyte [vander Jagt 1989, Han 1976, Han 1977]; kidney [vander Jagt 1989, Han 1976]; liver [vander Jagt 1989, Mannervik 1981, Marmstal 1979b, Han 1976, Nakamura 1976, Kurasawa 1976, Kitamura 2008]; ischemia/reperfusion induces the reduction of GLO I activity in the kidney, which is asssociated with morphological damage and renal dysfunction [Kumagai 2008]; liver (homogenate) [Devi 2009]
Subunits in Rattus norvegicus: dimer (2 * 27000, SDS-PAGE) [Marmstal 1979b]
Molecular weight in Rattus norvegicus: 46000 Da [Mannervik 1981]; 27000 Da (2 * 27000, SDS-PAGE) [Marmstal 1979b]; 54000 Da (gel filtration) [Marmstal 1979b]; 50000 Da (liver and erythrocyte enzyme, gel filtration) [Han 1976]
pH optimum in Rattus norvegicus: 6.5-7.5 [Mannervik 1981]; 7 (assay at) [Devi 2009]
Temperature optimum in Rattus norvegicus: 37 °C (assay at) [Devi 2009]
Cloning in Rattus norvegicus: rats, overexpressing human GLO I show e.g. improvement of the tubulointerstitial injury and renal function [Kumagai 2008]
Names used in Rattus norvegicus: glyoxalase I [Kitamura 2008, Devi 2009]; lactoylglutathione lyase [Kitamura 2008]

Protein in Escherichia coli: studied in [vander Jagt 1989, Deswal 1998, Creighton 2001, Clugston 2004, He 2000, Honek 2014]; gloA (P0AC81) (MG1655/pGL10) [Clugston 1998]; gloA (P0AC81) [Su 2008, Sukdeo 2008]
Reaction and mechanism in Escherichia coli: (R)-S-lactoylglutathione = glutathione + 2-oxopropanal (mechanism) [vander Jagt 1989]; (R)-S-lactoylglutathione = glutathione + 2-oxopropanal (methylglyoxal and glutathione form an intermediate, the hemithioacetal, which is catalyzed to S-D-lactoylglutathione by GlxI. Subsequently S-D-lactoylglutathione is hydrolyzed to D-lactate and glutathione by GlxII (EC 3.1.2.6)) [Su 2008]
Natural substrates and products in Escherichia coli: the enzyme is a part of the glyoxalase system that is composed of EC 4.4.1.5 and EC 3.1.2.6. The glyoxalase system converts toxic alpha-keto aldehydes into their corresponding nontoxic 2-hydroxycarboxylic acids [Clugston 1998]; glutathione-methylglyoxal hemithioacetal -> (R)-S-lactoylglutathione (glutathione-methylglyoxal hemithioacetal is formed non-enzymatically from methylglyoxal and glutathione) [Creighton 2001, Clugston 2004, He 2000]; methylglyoxal + glutathione <=> (R)-S-lactoylglutathione (first step in the glyoxalase system, detoxification of methylglyoxal) [Sukdeo 2008]; the glyoxalase system is an ubiquitous pathway for the detoxification of highly reactive ketoaldehydes [Sukdeo 2008]; glutathione + methylglyoxal -> (R)-S-lactoylglutathione [Honek 2014]
Substrates and products in Escherichia coli: glutathione + methylglyoxal -> S-lactoylglutathione [vander Jagt 1989]; activity with glutathione analogs [vander Jagt 1989]; glutathione + methylglyoxal -> S-lactoylglutathione (the substrat is the hemithioacetal of methylglyoxal and glutathione) [Clugston 1998]; glutathione-methylglyoxal hemithioacetal -> (R)-S-lactoylglutathione [Clugston 1998]; methylglyoxal + glutathione -> S-((R)-lactoyl)glutathione (methylglyoxal and glutathione form an intermediate, the hemithioacetal, which is catalyzed to S-D-lactoylglutathione by GlxI. Subsequently S-D-lactoylglutathione is hydrolyzed to D-lactate and glutathione by GlxII (EC 3.1.2.6)) [Su 2008]; glutathione + methylglyoxal -> (R)-S-lactoylglutathione (the reverse reaction from the hemithioacetate intermediate proceeds non-enzymatically) [Honek 2014]
Metals and ions in Escherichia coli: Zn2+ (metalloenzyme with one Zn2+ per subunit) [vander Jagt 1989]; Zn2+ [Deswal 1998]; Ni2+ (activates) [Clugston 1998]; Zn2+ (required for activity, no activity with Ni2+, Co2+ and Cd2+) [Creighton 2001]; Cd2+ (6% of activity with Ni2+) [Clugston 2004]; Co2+ (31% of activity with Ni2+) [Clugston 2004]; Fe2+ (16% of activity with Ni2+) [Clugston 2004]; Mn2+ (18% of activity with Ni2+) [Clugston 2004]; no activity with Zn2+ [Clugston 2004]; Ni2+ (required for activity) [Clugston 2004]; Cd2+ (reduced activity compared to Ni2+) [He 2000]; Co2+ (reduced activity compared to Ni2+) [He 2000]; Mn2+ (reduced activity compared to Ni2+) [He 2000]; no activity in the presence of Zn2+ [He 2000]; Ni2+ (maximal activity in the presence of Ni2+) [He 2000]; Co2+ (GlxI is a Ni2+/Co2+-activated homodimeric protein containing two symmetric, and dually metallated active sites as characterized by X-ray studies) [Su 2008]; Ni2+ (GlxI is a Ni2+/Co2+-activated homodimeric protein containing two symmetric, and dually metallated active sites as characterized by X-ray studies) [Su 2008]; Cd2+ (activation of gly I) [Sukdeo 2008]; Cd2+ (activation, Km: 0.0089 mM, Vmax: 0.043 mmol/min/mg, kcat: 21 1/s) [Sukdeo 2008]; Co2+ (activation of gly I) [Sukdeo 2008]; Co2+ (activation, Km: 0.012 mM, Vmax: 0.213 mmol/min/mg, kcat: 106 1/s) [Sukdeo 2008]; Fe2+ (activation, Km: 0.010 mM, Vmax: 0.112 mmol/min/mg, kcat: 56 1/s) [Sukdeo 2008]; Fe3+ (activation of gly I) [Sukdeo 2008]; Mn2+ (activation of gly I) [Sukdeo 2008]; Mn2+ (activation, Km: 0.010 mM, Vmax: 0.121 mmol/min/mg, kcat: 60 1/s) [Sukdeo 2008]; not activated by Zn2+, Zn2+ can bind to the enzyme, but the resulting enzyme is inactive. Mg2+ does not bind to the apoGlxI as determined by isothermal titration calorimetry [Sukdeo 2008]; Ni2+ (activation of gly I) [Sukdeo 2008]; Ni2+ (highest reactivation activity, Km: 0.027 mM, Vmax: 0.676 mmol/min/mg, kcat: 338 1/s) [Sukdeo 2008]; Cd2+ (can partially substitute for Zn2+, the proton-transfer step is partially rate-limiting for the Cd2+ -substituted enzyme utilizing alpha-deuterophenylglyoxal as substrate) [Honek 2014]; no activation by Ni2+. The two metals stabilize the transition state, possibly an enediol(ate)-like transition state, to different extents and/or there is a differential contribution to a mechanism that requires exchange of the water ligands on the metal with the oxygens of the substrate hemithioacetal, homodimeric in nature with two subunits identified in the structure,with each active site being formed by residues from each of the two subunits and two water (or hydroxide) molecules completing the octahedral metal-co-ordination environment [Honek 2014]
Metals and ions in Escherichia coli: Zn2+ (Zn2+ -activation class, Zn2+ binds to the active site) [Honek 2014]
Inhibitors (-) in Escherichia coli: Zn2+ (inactivation of gly I, metal can bind to the enzyme gly I, but the resulting enzyme is inactive) [Sukdeo 2008]
KM in Escherichia coli: 0.0272 mM for glutathione-methylglyoxal hemithioacetal [Clugston 1998]; 0.0089 mM for glutathione-methylglyoxal hemithioacetal (in the presence of Cd2+) [Clugston 2004]; 0.01 mM for glutathione-methylglyoxal hemithioacetal (in the presence of Mn2+) [Clugston 2004]; 0.01 mM for glutathione-methylglyoxal hemithioacetal (in the presence of Fe2+) [Clugston 2004]; 0.012 mM for glutathione-methylglyoxal hemithioacetal (in the presence of Co+) [Clugston 2004]; 0.027 mM for glutathione-methylglyoxal hemithioacetal (in the presence of Ni2+) [Clugston 2004]; the KM value with Cd2+ is 0.0089 mM [Sukdeo 2008]; the KM value with Co2+ is 0.012 mM [Sukdeo 2008]; the KM value with Fe2+ is 0.01 mM [Sukdeo 2008]; the KM value with Mn2+ is 0.01 mM [Sukdeo 2008]; the KM value with Ni2+ is 0.027 mM [Sukdeo 2008]

References:
[vander Jagt 1989] vander Jagt, D.L. The glyoxalase system (1989), Coenzymes and cofactors, Glutathione, Chem. Biochem. Med. Aspects Pt. A (Dolphin D, Poulson R, Avromonic O, eds. ) John Wiley & Sons, New York, 3, 597-641.
[Oray 1982] Oray, B.; Norton, S.J. Glyoxalase I from mouse liver (1982), Methods Enzymol., 90, 542-546.
[Mannervik 1981] Mannervik, B.; Aronsson, A.C.; Marmstal, E.; Tibbelin, G. Glyoxalase I (rat liver) (1981), Methods Enzymol., 77, 297-301.
[Marmstal 1979a] Marmstal, E.; Aronsson, A.C.; Mannervik, B. Comparison of glyoxalase I purified from yeast (Saccharomyces cerevisiae) with the enzyme from mammalian sources (1979), Biochem. J., 183, 23-30.
[Marmstal 1979b] Marmstal, E.; Mannervik, B. Purification, characterization and kinetic studies of glyoxalase I from rat liver (1979), Biochim. Biophys. Acta, 566, 362-370.
[Oray 1977] Oray, B.; Norton, S.J. A two-step purification of mouse liver glyoxalase I and evidence of its dimeric constitution (1977), Biochim. Biophys. Acta, 483, 203-209.
[Han 1976] Han, L.P.B.; Davison, L.M.; vander Jagt, D.L. Purification and kinetic study of glyoxalase-I from rat liver, erythrocytes, brain and kidney (1976), Biochim. Biophys. Acta, 445, 486-499.
[Kester 1975] Kester, M.V.; Norton, S.J. The isolation and characterization of mouse liver glyoxalase I (1975), Biochim. Biophys. Acta, 391, 212-221.
[Oray 1980] Oray, B.; Norton, S.J. Inhibitors of glyoxalase enzymes (1980), Biochem. Biophys. Res. Commun., 95, 624-629.
[Han 1977] Han, L.P.B.; Schimandle, C.M.; Davison, L.M.; vander Jagt, D.L. Comparative kinetics of Mg2+-, Mn2+-, Co2+-, and Ni2+-activated glyoxalase I. Evaluation of the role of the metal ion (1977), Biochemistry, 16, 5478-5484.
[Nakamura 1976] Nakamura, H.; Itaka, Y.; Kurasawa, S.; Takeuchi, T.; Umezawa, H. The crystal and molecular structure of a dibromo-derivative of MS-3: a glyoxalase I inhibitor produced by a mushroom Stereum hirsutum (1976), Agric. Biol. Chem., 40, 1781-1784.
[Kurasawa 1976] Kurasawa, S.; Takeuchi, T.; Umezawa, H. The reaction mechanism of rat liver glyoxalase I and its inhibition by MS-3 (1976), Agric. Biol. Chem., 40, 559-566.
[Deswal 1998] Deswal, R.; Sopory, S.K. Biochemical and immunochemical characterization of Brassica juncea glyoxalase I (1998), Phytochemistry, 49, 2245-2253.
[Clugston 1998] Clugston, S.L.; Barnard, J.F.J.; Kinach, R.; Miedema, D.; Ruman, R.; Daub, E.; Honek, J.F. Overproduction and characterization of a dimeric non-zinc glyoxalase I from Escherichia coli: evidence for optimal activation by nickel ions (1998), Biochemistry, 37, 8754-8763.
[Shih 1997] Shih, M.J.; Edinger, J.W.; Creighton, D.J. Diffusion-dependent kinetic properties of glyoxalase I and estimates of the steady-state concentrations of glyoxalase-pathway intermediates in glycolyzing erythrocytes (1997), Eur. J. Biochem., 244, 852-857.
[Creighton 2001] Creighton, D.J.; Hamilton, D.S. Brief history of glyoxalase I and what we have learned about metal ion-dependent, enzyme-catalyzed isomerizations (2001), Arch. Biochem. Biophys., 387, 1-10.
[Clugston 2004] Clugston, S.L.; Yajima, R.; Honek, J.F. Investigation of metal binding and activation of Escherichia coli glyoxalase I: kinetic, thermodynamic and mutagenesis studies (2004), Biochem. J., 377, 309-316.
[He 2000] He, M.M.; Clugston, S.L.; Honek, J.F.; Matthews, B.W. Determination of the Structure of Escherichia coli Glyoxalase I Suggests a Structural Basis for Differential Metal Activation (2000), Biochemistry, 39, 8719-8727.
[Staniszewska 2006] Staniszewska, M.M.; Nagaraj, R.H. Upregulation of glyoxalase I fails to normalize methylglyoxal levels: a possible mechanism for biochemical changes in diabetic mouse lenses (2006), Mol. Cell. Biochem., 288, 29-36.
[Kitamura 2008] Kitamura, Y.; Kawase, M.; Ohmori, S. Formate excretion in urine of rats fed dimethylaminoazobenzene-rich diets: the possibility of formate formation from D-lactate (2008), Acta Med. Okayama, 62, 193-203.
[Kumagai 2009] Kumagai, T.; Nangaku, M.; Kojima, I.; Nagai, R.; Ingelfinger, J.R.; Miyata, T.; Fujita, T.; Inagi, R. Glyoxalase I overexpression ameliorates renal ischemia-reperfusion injury in rats (2009), Am. J. Physiol. Renal Physiol., 296, F912-21.
[Kumagai 2008] Kumagai, T.; Nangaku, M.; Inagi, R. Pathophysiological role of the glyoxalase system in renal hypoxic injury (2008), Ann. N. Y. Acad. Sci., 1126, 265-267.
[Nakadate 2009a] Nakadate, Y.; Uchida, K.; Shikata, K.; Yoshimura, S.; Azuma, M.; Hirata, T.; Konishi, H.; Kiyama, H.; Tachibana, T. The formation of argpyrimidine, a methylglyoxal-arginine adduct, in the nucleus of neural cells (2009), Biochem. Biophys. Res. Commun., 378, 209-212.
[Su 2008] Su, Z.; Sukdeo, N.; Honek, J.F. 15N-1H HSQC NMR evidence for distinct specificity of two active sites in Escherichia coli glyoxalase I (2008), Biochemistry, 47, 13232-13241.
[Mannervik 2008] Mannervik, B. Molecular enzymology of the glyoxalase system (2008), Drug Metabol. Drug Interact., 23, 13-27.
[Sukdeo 2008] Sukdeo, N.; Honek, J.F. Microbial glyoxalase enzymes: metalloenzymes controlling cellular levels of methylglyoxal (2008), Drug Metabol. Drug Interact., 23, 29-50.
[Devi 2009] Devi, S.L.; Viswanathan, P.; Anuradha, C.V. Taurine enhances the metabolism and detoxification of ethanol and prevents hepatic fibrosis in rats treated with iron and alcohol (2009), Environ. Toxicol. Pharmacol., 27, 120-126.
[Lin 2008] Lin, C.C.; Yin, M.C. Antiglycative and anti-VEGF effects of s-ethyl cysteine and s-propyl cysteine in kidney of diabetic mice (2008), Mol. Nutr. Food Res., 52, 1358-1364.
[Kawatani 2008] Kawatani, M.; Okumura, H.; Honda, K.; Kanoh, N.; Muroi, M.; Dohmae, N.; Takami, M.; Kitagawa, M.; Futamura, Y.; Imoto, M.; Osada, H. he identification of an osteoclastogenesis inhibitor through the inhibition of glyoxalase I (2008), Proc. Natl. Acad. Sci. USA, 105, 11691-11696.
[Queisser 2010] Queisser, M.A.; Yao, D.; Geisler, S.; Hammes, H.P.; Lochnit, G.; Schleicher, E.D.; Brownlee, M.; Preissner, K.T. Hyperglycemia impairs proteasome function by methylglyoxal (2010), Diabetes, 59, 670-678.
[Wang 2010] Wang, Z.H.; Hsu, C.C.; Huang, C.N.; Yin, M.C. Anti-glycative effects of oleanolic acid and ursolic acid in kidney of diabetic mice (2010), Eur. J. Pharmacol., 628, 255-260.
[Nakadate 2009b] Nakadate, Y.; Mizuguchi, C.; Azuma, M.; Tachibana, T. Generation of a rat monoclonal antibody specific for glyoxalase I (2009), Hybridoma, 28, 447-450.
[Tatone 2010] Tatone, C.; Carbone, M.C.; Campanella, G.; Festuccia, C.; Artini, P.G.; Talesa, V.; Focarelli, R.; Amicarelli, F. Female reproductive dysfunction during ageing: role of methylglyoxal in the formation of advanced glycation endproducts in ovaries of reproductively-aged mice (2010), J. Biol. Regul. Homeost. Agents, 24, 63-72.
[Hambsch 2010] Hambsch, B.; Chen, B.G.; Brenndoerfer, J.; Meyer, M.; Avrabos, C.; Maccarrone, G.; Liu, R.H.; Eder, M.; Turck, C.W.; Landgraf, R. Methylglyoxal-mediated anxiolysis involves increased protein modification and elevated expression of glyoxalase 1 in the brain (2010), J. Neurochem., 113, 1240-1251.
[Williams 2009] Williams, R.; Lim, J.E.; Harr, B.; Wing, C.; Walters, R.; Distler, M.G.; Teschke, M.; Wu, C.; Wiltshire, T.; Su, A.I.; Sokoloff, G.; Tarantino, L.M.; Borevitz, J.O.; Palmer, A.A. A common and unstable copy number variant is associated with differences in Glo1 expression and anxiety-like behavior (2009), PLoS ONE, 4, e4649.
[Frank 2009] Frank, E.; Kessler, M.S.; Filiou, M.D.; Zhang, Y.; Maccarrone, G.; Reckow, S.; Bunck, M.; Heumann, H.; Turck, C.W.; Landgraf, R.; Hambsch, B. Stable isotope metabolic labeling with a novel N-enriched bacteria diet for improved proteomic analyses of mouse models for psychopathologies (2009), PLoS ONE, 4, e7821.
[Honek 2014] Honek, J.F. Bacterial glyoxalase I enzymes: structural and biochemical investigations (2014), Biochem. Soc. Trans., 42, 479-484.
[Wortmann 2014] Wortmann, M.; Peters, A.S.; Hakimi, M.; Boeckler, D.; Dihlmann, S. Glyoxalase I (Glo1) and its metabolites in vascular disease (2014), Biochem. Soc. Trans., 42, 528-533.